Organism: Pseudomonas aeruginosa PAO1
Source: Abasy Atlas
Method: natural decomposition of the regulatory network into locally independent modules

Genes:
- PA2449
- gcvH1: glycine cleavage system protein H
- gcvP1: glycine dehydrogenase
- gcvT2: glycine cleavage system protein T2
- sdaA: L-serine dehydratase

Regulatory module: Module M20.12: glycine catabolic process
Enriched processes: glycine catabolic process (GO:0006546, q = 4.6e-02); glycine decarboxylation via glycine cleavage system (GO:0019464, q = 7.6e-04)
